Setdb2: innate immunity interactions
Curated in InnateDB. Organism: Mus musculus.

Irf7 interacts with Setdb2 (physical association; Irf7 dna). chromatin immunoprecipitation assay, macrophage, bone marrow-derived macrophage, PMID 26709698
Setdb2 interacts with Ccl2 (physical association; Ccl2 dna). chromatin immunoprecipitation assay, macrophage, bone marrow-derived macrophage, PMID 26709698
Setdb2 interacts with Cxcl1 (physical association; Cxcl1 dna). chromatin immunoprecipitation assay, bone marrow-derived macrophage, PMID 25419628
Setdb2 interacts with Isg15 (physical association; Isg15 dna). chromatin immunoprecipitation assay, macrophage, bone marrow-derived macrophage, PMID 26709698
Setdb2 interacts with Mx1 (physical association; Mx1 dna). chromatin immunoprecipitation assay, macrophage, bone marrow-derived macrophage, PMID 26709698
Stat1 interacts with Setdb2 (physical association). chromatin immunoprecipitation assay, macrophage, bone marrow-derived macrophage, PMID 26709698